A biochemical reaction

## Equation
Dimethyl sulfone + Reduced FMN + Oxygen <=> Methanesulfinic acid + Formaldehyde + FMN + H2O

## Compounds
  H2O (C00001, H2O)
  Oxygen (C00007, O2)
  FMN (C00061, C17H21N4O9P)
  Formaldehyde (C00067, CH2O)
  Reduced FMN (C01847, C17H23N4O9P)
  Dimethyl sulfone (C11142, C2H6O2S)
  Methanesulfinic acid (C21398, CH4O2S)

## Substrate-product pairs
  Dimethyl sulfone / Methanesulfinic acid (RC03442)

Name of this reaction: dimethyl sulfone,FMNH2:oxygen oxidoreductase
KEGG reaction R11457

## Enzymes
  dimethylsulfone monooxygenase (EC 1.14.14.35)

## Cross-references
  RHEA: 50719
